# P-type ATPase (P-ATPase) Superfamily (Transporter Classification Database)

Seventeen families of P-type ATPases are present under TC# 3.A.3.
Thever, M.D. and M.H. Saier, Jr. (2009). Bioinformatic characterization of p-type ATPases encoded within the fully sequenced genomes of 26 eukaryotes. J. Membr. Biol. 229: 115-130.
Chan, H., V. Babayan, E. Blyumin, C. Gandhi, K. Hak, D. Harake, K. Kumar, P. Lee, T.T. Li, H.Y. Liu, T.C. Lo, C.J. Meyer, S. Stanford, K.S. Zamora, and M.H. Saier, Jr. (2010). The p-type ATPase superfamily. J. Mol. Microbiol. Biotechnol. 19: 5-104.
3.A.3 - The P-type ATPase (P-ATPase) Superfamily